# FOXJ1 (forkhead box J1)

Organism: Homo sapiens
Source: CollecTRI
Content: signed transcription factor to target gene interactions collected from curated and text-mined resources

Activated targets (20):
- AMELX (amelogenin X-linked): ExTRI, NTNU curated; PMID 21504905
- ASPM (assembly factor for spindle microtubules): TRRUST (sign from the factor's usual mode); PMID 16809635
- CETN2 (centrin 2): SIGNOR; PMID 23822649
- CFTR (CF transmembrane conductance regulator): ExTRI, NTNU curated (sign from the factor's usual mode); PMID 9096351
- DLX2 (distal-less homeobox 2): ExTRI, NTNU curated (sign from the factor's usual mode); PMID 21504905
- DNAH11 (dynein axonemal heavy chain 11): SIGNOR; PMID 23822649
- DNAI1 (dynein axonemal intermediate chain 1): SIGNOR; PMID 23822649
- DNALI1 (dynein axonemal light intermediate chain 1): SIGNOR; PMID 23822649
- EFHC1 (EF-hand domain containing 1): SIGNOR; PMID 23822649
- EZR (ezrin): GEREDB; PMID 14996907
- FOXA1 (forkhead box A1): GEREDB; PMID 9096351
- FOXJ1 (forkhead box J1): ExTRI, NTNU curated; PMID 18723525, 21504905
- IGF2 (insulin like growth factor 2): ExTRI, NTNU curated (sign from the factor's usual mode); PMID 9096351
- NHERF1 (NHERF family PDZ scaffold protein 1): GEREDB; PMID 14996907
- SCGB1A1 (secretoglobin family 1A member 1): ExTRI, GEREDB, NTNU curated; PMID 9096351, 9545321
- SERPINA3 (serpin family A member 3): ExTRI, NTNU curated (sign from the factor's usual mode); PMID 9096351
- SPAG6 (sperm associated antigen 6): ExTRI, NTNU curated, SIGNOR; PMID 20668334, 23822649
- TEKT1 (tektin 1): SIGNOR; PMID 23822649
- TEKT2 (tektin 2): SIGNOR; PMID 23822649
- TUBA1A (tubulin alpha 1a): SIGNOR; PMID 23822649
